SynGO synapse annotation of Nrxn1
GO-CAM causal activity model. Organism: Mus musculus.
Rationale: Rationale: NLGN1; neuroligin 1 is a postsynaptic protein. Neurexin-1beta is a presynaptic protein (Fig.4, 6, 7). These proteins are shown to mediate cell-cell adhesion (Fig.2). Together this means that these proteins are involved in 'synapse adhesion between pre- and post-synapse (GO:0099560)'. The relevance of this interaction is shown in the ability of these two protein to be able to induce pre- and postsynaptic differentiation (Fig.6, 7 and ticket #2745). Fig.2: "Inactive neuroligin mutants are impaired in neuroligin/neurexin mediated cell adhesion" Fig.6: "Induction of neurexin clustering and presynaptic differentiation by purified neuroligin.". Experimental description: - "Cerebellar granule cells were isolated from mice ..." - The species of overexpressed NLGN1; neuroligin 1 and neurexin proteins are not stated in the paper. Authors were contacted (dd. 2/3/2018, [e-mail address]). Answer was: "Hi Pim, All cDNAs were originally cloned from mouse (Scheiffele et al., Cell, 2000) Best, Peter"
Gene products: Nrxn1

Annotated activities:
1. activity of Nrxn1 [PMID 12796785]
   part of: synaptic membrane adhesion (occurs in hippocampal formation) [PMID 12796785]